alpha-L-Rha-(1->4)-alpha-D-GlcNAc-(1->4)-beta-D-Gal-(1->3)-GalNAc-PP-Und (cpd47405) in ModelSEED biochemistry

formula C83H136N2O26P2, charge -2, mass 1639.932; SMILES CC(=O)N[C@H]1[C@@H](O[C@@H]2[C@H](O)[C@@H](O)[C@H](O[C@H]3[C@@H](O)[C@@H](CO)O[C@H](OP(=O)([O-])OP(=O)([O-])OC/C=C(/C)CC/C=C(/C)CC/C=C(/C)CC/C=C(/C)CC/C=C(/C)CC/C=C(/C)CC/C=C(/C)CC/C=C(/C)CC/C=C(\C)CC/C=C(\C)CCC=C(C)C)[C@@H]3NC(C)=O)O[C@@H]2CO)O[C@H](CO)[C@@H](O[C@@H]2O[C@@H](C)[C@H](O)[C@@H](O)[C@H]2O)[C@@H]1O; InChIKey UQMGVJVRUGKGRG-BRQJGPLRSA-L

Synonyms: alpha-L-rhamnosyl-(1->4)-N-acetyl-alpha-D-glucosaminyl-[1->4]-beta-D-galactosyl-[1->3]-N-acetyl-alpha-D-galactosamine-diphospho-ditrans,octacis-undecaprenol

MetaCyc CPD-24100

Formed in:
- dTDP-rhamnose + alpha-D-GlcNAc-(1->4)-beta-D-Gal-(1->3)-GalNAc-PP-Und <=> H+ + dTDP + alpha-L-Rha-(1->4)-alpha-D-GlcNAc-(1->4)-beta-D-Gal-(1->3)-GalNAc-PP-Und (rxn57210)
Consumed in:
- UDP-GalNAc + alpha-L-Rha-(1->4)-alpha-D-GlcNAc-(1->4)-beta-D-Gal-(1->3)-GalNAc-PP-Und <=> UDP + H+ + beta-D-GalNAc-(1->3)-alpha-L-Rha-(1->4)-alpha-D-GlcNAc-(1->4)-beta-D-Gal-(1->3)-GalNAc-PP-Und (rxn59125)